Curated chemical-gene interactions, Comparative Toxicogenomics Database (part 32 of 110)
Organism: Homo sapiens

- [NOG protein co-treated with Valproic Acid co-treated with the compound co-treated with 4-(5-benzo(1,3)dioxol-5-yl-4-pyridin-2-yl-1H-imidazol-2-yl)benzamide] affects the expression of FAM199X mRNA (PMID 27188386)
- [NOG protein co-treated with Valproic Acid co-treated with the compound co-treated with 4-(5-benzo(1,3)dioxol-5-yl-4-pyridin-2-yl-1H-imidazol-2-yl)benzamide] results in decreased expression of FAM200A mRNA (PMID 27188386)
- [NOG protein co-treated with Panobinostat co-treated with the compound co-treated with 4-(5-benzo(1,3)dioxol-5-yl-4-pyridin-2-yl-1H-imidazol-2-yl)benzamide] results in decreased expression of FAM200B mRNA (PMID 27188386)
- [NOG protein co-treated with Phenylmercuric Acetate co-treated with the compound co-treated with 4-(5-benzo(1,3)dioxol-5-yl-4-pyridin-2-yl-1H-imidazol-2-yl)benzamide] results in increased expression of FAM200B mRNA (PMID 27188386)
- [NOG protein co-treated with trichostatin A co-treated with the compound co-treated with 4-(5-benzo(1,3)dioxol-5-yl-4-pyridin-2-yl-1H-imidazol-2-yl)benzamide] results in decreased expression of FAM200B mRNA (PMID 27188386)
- [NOG protein co-treated with Valproic Acid co-treated with the compound co-treated with 4-(5-benzo(1,3)dioxol-5-yl-4-pyridin-2-yl-1H-imidazol-2-yl)benzamide] results in decreased expression of FAM200B mRNA (PMID 27188386)
- [NOG protein co-treated with Phenylmercuric Acetate co-treated with the compound co-treated with 4-(5-benzo(1,3)dioxol-5-yl-4-pyridin-2-yl-1H-imidazol-2-yl)benzamide] results in decreased expression of FAM200C mRNA (PMID 27188386)
- [NOG protein co-treated with trichostatin A co-treated with the compound co-treated with 4-(5-benzo(1,3)dioxol-5-yl-4-pyridin-2-yl-1H-imidazol-2-yl)benzamide] results in decreased expression of FAM200C mRNA (PMID 27188386)
- [NOG protein co-treated with Valproic Acid co-treated with the compound co-treated with 4-(5-benzo(1,3)dioxol-5-yl-4-pyridin-2-yl-1H-imidazol-2-yl)benzamide] results in decreased expression of FAM200C mRNA (PMID 27188386)
- [NOG protein co-treated with Phenylmercuric Acetate co-treated with the compound co-treated with 4-(5-benzo(1,3)dioxol-5-yl-4-pyridin-2-yl-1H-imidazol-2-yl)benzamide] results in decreased expression of FAM204A mRNA (PMID 27188386)
- [NOG protein co-treated with entinostat co-treated with the compound co-treated with 4-(5-benzo(1,3)dioxol-5-yl-4-pyridin-2-yl-1H-imidazol-2-yl)benzamide] results in increased expression of FAM20A mRNA (PMID 27188386)
- [NOG protein co-treated with entinostat co-treated with the compound co-treated with 4-(5-benzo(1,3)dioxol-5-yl-4-pyridin-2-yl-1H-imidazol-2-yl)benzamide] results in increased expression of FAM20C mRNA (PMID 27188386)
- [NOG protein co-treated with Phenylmercuric Acetate co-treated with the compound co-treated with 4-(5-benzo(1,3)dioxol-5-yl-4-pyridin-2-yl-1H-imidazol-2-yl)benzamide] results in decreased expression of FAM20C mRNA (PMID 27188386)
- [NOG protein co-treated with Valproic Acid co-treated with the compound co-treated with 4-(5-benzo(1,3)dioxol-5-yl-4-pyridin-2-yl-1H-imidazol-2-yl)benzamide] results in decreased expression of FAM20C mRNA (PMID 27188386)
- [NOG protein co-treated with Valproic Acid co-treated with the compound co-treated with 4-(5-benzo(1,3)dioxol-5-yl-4-pyridin-2-yl-1H-imidazol-2-yl)benzamide] results in increased expression of FAM210A mRNA (PMID 27188386)
- [NOG protein co-treated with Phenylmercuric Acetate co-treated with the compound co-treated with 4-(5-benzo(1,3)dioxol-5-yl-4-pyridin-2-yl-1H-imidazol-2-yl)benzamide] results in increased expression of FAM210B mRNA (PMID 27188386)
- [NOG protein co-treated with trichostatin A co-treated with the compound co-treated with 4-(5-benzo(1,3)dioxol-5-yl-4-pyridin-2-yl-1H-imidazol-2-yl)benzamide] results in increased expression of FAM210B mRNA (PMID 27188386)
- [NOG protein co-treated with Phenylmercuric Acetate co-treated with the compound co-treated with 4-(5-benzo(1,3)dioxol-5-yl-4-pyridin-2-yl-1H-imidazol-2-yl)benzamide] results in decreased expression of FAM216A mRNA (PMID 27188386)
- [NOG protein co-treated with p-Chloromercuribenzoic Acid co-treated with the compound co-treated with 4-(5-benzo(1,3)dioxol-5-yl-4-pyridin-2-yl-1H-imidazol-2-yl)benzamide] results in increased expression of FAM219A mRNA (PMID 27188386)
- [NOG protein co-treated with Phenylmercuric Acetate co-treated with the compound co-treated with 4-(5-benzo(1,3)dioxol-5-yl-4-pyridin-2-yl-1H-imidazol-2-yl)benzamide] results in increased expression of FAM219A mRNA (PMID 27188386)
- [NOG protein co-treated with Valproic Acid co-treated with the compound co-treated with 4-(5-benzo(1,3)dioxol-5-yl-4-pyridin-2-yl-1H-imidazol-2-yl)benzamide] results in decreased expression of FAM219B mRNA (PMID 27188386)
- [NOG protein co-treated with trichostatin A co-treated with the compound co-treated with 4-(5-benzo(1,3)dioxol-5-yl-4-pyridin-2-yl-1H-imidazol-2-yl)benzamide] results in decreased expression of FAM221A mRNA (PMID 27188386)
- [NOG protein co-treated with Valproic Acid co-treated with the compound co-treated with 4-(5-benzo(1,3)dioxol-5-yl-4-pyridin-2-yl-1H-imidazol-2-yl)benzamide] results in decreased expression of FAM221A mRNA (PMID 27188386)
- [NOG protein co-treated with belinostat co-treated with the compound co-treated with 4-(5-benzo(1,3)dioxol-5-yl-4-pyridin-2-yl-1H-imidazol-2-yl)benzamide] results in decreased expression of FAM222A mRNA (PMID 27188386)
- [NOG protein co-treated with entinostat co-treated with the compound co-treated with 4-(5-benzo(1,3)dioxol-5-yl-4-pyridin-2-yl-1H-imidazol-2-yl)benzamide] results in decreased expression of FAM222A mRNA (PMID 27188386)
- [NOG protein co-treated with mercuric bromide co-treated with the compound co-treated with 4-(5-benzo(1,3)dioxol-5-yl-4-pyridin-2-yl-1H-imidazol-2-yl)benzamide] results in decreased expression of FAM222A mRNA (PMID 27188386)
- [NOG protein co-treated with Phenylmercuric Acetate co-treated with the compound co-treated with 4-(5-benzo(1,3)dioxol-5-yl-4-pyridin-2-yl-1H-imidazol-2-yl)benzamide] results in decreased expression of FAM222A mRNA (PMID 27188386)
- [NOG protein co-treated with entinostat co-treated with the compound co-treated with 4-(5-benzo(1,3)dioxol-5-yl-4-pyridin-2-yl-1H-imidazol-2-yl)benzamide] results in decreased expression of FAM226B mRNA (PMID 27188386)
- [NOG protein co-treated with Panobinostat co-treated with the compound co-treated with 4-(5-benzo(1,3)dioxol-5-yl-4-pyridin-2-yl-1H-imidazol-2-yl)benzamide] results in decreased expression of FAM226B mRNA (PMID 27188386)
- [NOG protein co-treated with Phenylmercuric Acetate co-treated with the compound co-treated with 4-(5-benzo(1,3)dioxol-5-yl-4-pyridin-2-yl-1H-imidazol-2-yl)benzamide] results in decreased expression of FAM226B mRNA (PMID 27188386)
- [NOG protein co-treated with trichostatin A co-treated with the compound co-treated with 4-(5-benzo(1,3)dioxol-5-yl-4-pyridin-2-yl-1H-imidazol-2-yl)benzamide] results in decreased expression of FAM226B mRNA (PMID 27188386)
- [NOG protein co-treated with Valproic Acid co-treated with the compound co-treated with 4-(5-benzo(1,3)dioxol-5-yl-4-pyridin-2-yl-1H-imidazol-2-yl)benzamide] results in decreased expression of FAM226B mRNA (PMID 27188386)
- [NOG protein co-treated with Phenylmercuric Acetate co-treated with the compound co-treated with 4-(5-benzo(1,3)dioxol-5-yl-4-pyridin-2-yl-1H-imidazol-2-yl)benzamide] results in decreased expression of FAM227B mRNA (PMID 27188386)
- [NOG protein co-treated with entinostat co-treated with the compound co-treated with 4-(5-benzo(1,3)dioxol-5-yl-4-pyridin-2-yl-1H-imidazol-2-yl)benzamide] results in increased expression of FAM241A mRNA (PMID 27188386)
- [NOG protein co-treated with mercuric bromide co-treated with the compound co-treated with 4-(5-benzo(1,3)dioxol-5-yl-4-pyridin-2-yl-1H-imidazol-2-yl)benzamide] results in increased expression of FAM241A mRNA (PMID 27188386)
- [NOG protein co-treated with Panobinostat co-treated with the compound co-treated with 4-(5-benzo(1,3)dioxol-5-yl-4-pyridin-2-yl-1H-imidazol-2-yl)benzamide] results in increased expression of FAM241A mRNA (PMID 27188386)
- [NOG protein co-treated with Phenylmercuric Acetate co-treated with the compound co-treated with 4-(5-benzo(1,3)dioxol-5-yl-4-pyridin-2-yl-1H-imidazol-2-yl)benzamide] results in increased expression of FAM241A mRNA (PMID 27188386)
- [NOG protein co-treated with Valproic Acid co-treated with the compound co-treated with 4-(5-benzo(1,3)dioxol-5-yl-4-pyridin-2-yl-1H-imidazol-2-yl)benzamide] results in increased expression of FAM241A mRNA (PMID 27188386)
- [NOG protein co-treated with entinostat co-treated with the compound co-treated with 4-(5-benzo(1,3)dioxol-5-yl-4-pyridin-2-yl-1H-imidazol-2-yl)benzamide] results in increased expression of FAM24B mRNA (PMID 27188386)
- [NOG protein co-treated with entinostat co-treated with the compound co-treated with 4-(5-benzo(1,3)dioxol-5-yl-4-pyridin-2-yl-1H-imidazol-2-yl)benzamide] results in increased expression of FAM3B mRNA (PMID 27188386)
- [NOG protein co-treated with trichostatin A co-treated with the compound co-treated with 4-(5-benzo(1,3)dioxol-5-yl-4-pyridin-2-yl-1H-imidazol-2-yl)benzamide] results in increased expression of FAM3C mRNA (PMID 27188386)
- [NOG protein co-treated with belinostat co-treated with the compound co-treated with 4-(5-benzo(1,3)dioxol-5-yl-4-pyridin-2-yl-1H-imidazol-2-yl)benzamide] results in increased expression of FAM43A mRNA (PMID 27188386)
- [NOG protein co-treated with entinostat co-treated with the compound co-treated with 4-(5-benzo(1,3)dioxol-5-yl-4-pyridin-2-yl-1H-imidazol-2-yl)benzamide] results in increased expression of FAM43A mRNA (PMID 27188386)
- [NOG protein co-treated with Panobinostat co-treated with the compound co-treated with 4-(5-benzo(1,3)dioxol-5-yl-4-pyridin-2-yl-1H-imidazol-2-yl)benzamide] results in increased expression of FAM43A mRNA (PMID 27188386)
- [NOG protein co-treated with Phenylmercuric Acetate co-treated with the compound co-treated with 4-(5-benzo(1,3)dioxol-5-yl-4-pyridin-2-yl-1H-imidazol-2-yl)benzamide] results in increased expression of FAM43A mRNA (PMID 27188386)
- [NOG protein co-treated with trichostatin A co-treated with the compound co-treated with 4-(5-benzo(1,3)dioxol-5-yl-4-pyridin-2-yl-1H-imidazol-2-yl)benzamide] results in increased expression of FAM43A mRNA (PMID 27188386)
- [NOG protein co-treated with Valproic Acid co-treated with the compound co-treated with 4-(5-benzo(1,3)dioxol-5-yl-4-pyridin-2-yl-1H-imidazol-2-yl)benzamide] results in increased expression of FAM43A mRNA (PMID 27188386)
- [NOG protein co-treated with trichostatin A co-treated with the compound co-treated with 4-(5-benzo(1,3)dioxol-5-yl-4-pyridin-2-yl-1H-imidazol-2-yl)benzamide] results in decreased expression of FAM76B mRNA (PMID 27188386)
- [NOG protein co-treated with entinostat co-treated with the compound co-treated with 4-(5-benzo(1,3)dioxol-5-yl-4-pyridin-2-yl-1H-imidazol-2-yl)benzamide] results in increased expression of FAM78A mRNA (PMID 27188386)
- [NOG protein co-treated with Valproic Acid co-treated with the compound co-treated with 4-(5-benzo(1,3)dioxol-5-yl-4-pyridin-2-yl-1H-imidazol-2-yl)benzamide] results in increased expression of FAM78A mRNA (PMID 27188386)
- [NOG protein co-treated with Valproic Acid co-treated with the compound co-treated with 4-(5-benzo(1,3)dioxol-5-yl-4-pyridin-2-yl-1H-imidazol-2-yl)benzamide] results in increased expression of FAM83B mRNA (PMID 27188386)
- [NOG protein co-treated with Phenylmercuric Acetate co-treated with the compound co-treated with 4-(5-benzo(1,3)dioxol-5-yl-4-pyridin-2-yl-1H-imidazol-2-yl)benzamide] results in decreased expression of FAM83D mRNA (PMID 27188386)
- [NOG protein co-treated with mercuric bromide co-treated with the compound co-treated with 4-(5-benzo(1,3)dioxol-5-yl-4-pyridin-2-yl-1H-imidazol-2-yl)benzamide] results in increased expression of FAM89A mRNA (PMID 27188386)
- [NOG protein co-treated with Panobinostat co-treated with the compound co-treated with 4-(5-benzo(1,3)dioxol-5-yl-4-pyridin-2-yl-1H-imidazol-2-yl)benzamide] results in increased expression of FAM89A mRNA (PMID 27188386)
- [NOG protein co-treated with Phenylmercuric Acetate co-treated with the compound co-treated with 4-(5-benzo(1,3)dioxol-5-yl-4-pyridin-2-yl-1H-imidazol-2-yl)benzamide] results in increased expression of FAM89A mRNA (PMID 27188386)
- [NOG protein co-treated with trichostatin A co-treated with the compound co-treated with 4-(5-benzo(1,3)dioxol-5-yl-4-pyridin-2-yl-1H-imidazol-2-yl)benzamide] results in increased expression of FAM89A mRNA (PMID 27188386)
- [NOG protein co-treated with Valproic Acid co-treated with the compound co-treated with 4-(5-benzo(1,3)dioxol-5-yl-4-pyridin-2-yl-1H-imidazol-2-yl)benzamide] results in increased expression of FAM89A mRNA (PMID 27188386)
- [NOG protein co-treated with Vorinostat co-treated with the compound co-treated with 4-(5-benzo(1,3)dioxol-5-yl-4-pyridin-2-yl-1H-imidazol-2-yl)benzamide] results in increased expression of FAM89A mRNA (PMID 27188386)
- [NOG protein co-treated with Valproic Acid co-treated with the compound co-treated with 4-(5-benzo(1,3)dioxol-5-yl-4-pyridin-2-yl-1H-imidazol-2-yl)benzamide] results in increased expression of FAM98A mRNA (PMID 27188386)
- [NOG protein co-treated with Valproic Acid co-treated with the compound co-treated with 4-(5-benzo(1,3)dioxol-5-yl-4-pyridin-2-yl-1H-imidazol-2-yl)benzamide] results in increased expression of FANCB mRNA (PMID 27188386)
- [NOG protein co-treated with Vorinostat co-treated with the compound co-treated with 4-(5-benzo(1,3)dioxol-5-yl-4-pyridin-2-yl-1H-imidazol-2-yl)benzamide] results in increased expression of FANCB mRNA (PMID 27188386)
- [NOG protein co-treated with entinostat co-treated with the compound co-treated with 4-(5-benzo(1,3)dioxol-5-yl-4-pyridin-2-yl-1H-imidazol-2-yl)benzamide] results in decreased expression of FANK1 mRNA (PMID 27188386)
- [NOG protein co-treated with Panobinostat co-treated with the compound co-treated with 4-(5-benzo(1,3)dioxol-5-yl-4-pyridin-2-yl-1H-imidazol-2-yl)benzamide] results in decreased expression of FANK1 mRNA (PMID 27188386)
- [NOG protein co-treated with p-Chloromercuribenzoic Acid co-treated with the compound co-treated with 4-(5-benzo(1,3)dioxol-5-yl-4-pyridin-2-yl-1H-imidazol-2-yl)benzamide] results in decreased expression of FANK1 mRNA (PMID 27188386)
- [NOG protein co-treated with trichostatin A co-treated with the compound co-treated with 4-(5-benzo(1,3)dioxol-5-yl-4-pyridin-2-yl-1H-imidazol-2-yl)benzamide] results in decreased expression of FANK1 mRNA (PMID 27188386)
- [NOG protein co-treated with entinostat co-treated with the compound co-treated with 4-(5-benzo(1,3)dioxol-5-yl-4-pyridin-2-yl-1H-imidazol-2-yl)benzamide] results in decreased expression of FAR2 mRNA (PMID 27188386)
- [NOG protein co-treated with Valproic Acid co-treated with the compound co-treated with 4-(5-benzo(1,3)dioxol-5-yl-4-pyridin-2-yl-1H-imidazol-2-yl)benzamide] results in increased expression of FAR2 mRNA (PMID 27188386)
- [NOG protein co-treated with Phenylmercuric Acetate co-treated with the compound co-treated with 4-(5-benzo(1,3)dioxol-5-yl-4-pyridin-2-yl-1H-imidazol-2-yl)benzamide] results in decreased expression of FAR2P2 mRNA (PMID 27188386)
- [NOG protein co-treated with entinostat co-treated with the compound co-treated with 4-(5-benzo(1,3)dioxol-5-yl-4-pyridin-2-yl-1H-imidazol-2-yl)benzamide] results in decreased expression of FARP1 mRNA (PMID 27188386)
- [NOG protein co-treated with Valproic Acid co-treated with the compound co-treated with 4-(5-benzo(1,3)dioxol-5-yl-4-pyridin-2-yl-1H-imidazol-2-yl)benzamide] results in decreased expression of FARP1 mRNA (PMID 27188386)
- [NOG protein co-treated with Valproic Acid co-treated with the compound co-treated with 4-(5-benzo(1,3)dioxol-5-yl-4-pyridin-2-yl-1H-imidazol-2-yl)benzamide] results in increased expression of FARS2 mRNA (PMID 27188386)
- [NOG protein co-treated with Valproic Acid co-treated with the compound co-treated with 4-(5-benzo(1,3)dioxol-5-yl-4-pyridin-2-yl-1H-imidazol-2-yl)benzamide] results in increased expression of FARSB mRNA (PMID 27188386)
- the compound inhibits the reaction [platycodin D inhibits the reaction [Glucose results in increased expression of FAS mRNA]] (PMID 23319015)
- the compound inhibits the reaction [platycodin D inhibits the reaction [Glucose results in increased expression of FAS protein]] (PMID 23319015)
- [NOG protein co-treated with mercuric bromide co-treated with the compound co-treated with 4-(5-benzo(1,3)dioxol-5-yl-4-pyridin-2-yl-1H-imidazol-2-yl)benzamide] results in increased expression of FAS mRNA (PMID 27188386)
- [NOG protein co-treated with methylmercuric chloride co-treated with the compound co-treated with 4-(5-benzo(1,3)dioxol-5-yl-4-pyridin-2-yl-1H-imidazol-2-yl)benzamide] results in increased expression of FAS mRNA (PMID 27188386)
- [NOG protein co-treated with Phenylmercuric Acetate co-treated with the compound co-treated with 4-(5-benzo(1,3)dioxol-5-yl-4-pyridin-2-yl-1H-imidazol-2-yl)benzamide] results in increased expression of FAS mRNA (PMID 27188386)
- [NOG protein co-treated with trichostatin A co-treated with the compound co-treated with 4-(5-benzo(1,3)dioxol-5-yl-4-pyridin-2-yl-1H-imidazol-2-yl)benzamide] results in increased expression of FAS mRNA (PMID 27188386)
- [NOG protein co-treated with Valproic Acid co-treated with the compound co-treated with 4-(5-benzo(1,3)dioxol-5-yl-4-pyridin-2-yl-1H-imidazol-2-yl)benzamide] results in increased expression of FAS mRNA (PMID 27188386)
- [NOG protein co-treated with Vorinostat co-treated with the compound co-treated with 4-(5-benzo(1,3)dioxol-5-yl-4-pyridin-2-yl-1H-imidazol-2-yl)benzamide] results in increased expression of FAS mRNA (PMID 27188386)
- the compound inhibits the reaction [Huangqin-Tang inhibits the reaction [Palmitic Acid results in increased expression of FASN protein]] (PMID 37142143)
- the compound inhibits the reaction [nuciferine inhibits the reaction [Palmitic Acid results in increased expression of FASN mRNA]] (PMID 35565866)
- [NOG protein co-treated with Valproic Acid co-treated with the compound co-treated with 4-(5-benzo(1,3)dioxol-5-yl-4-pyridin-2-yl-1H-imidazol-2-yl)benzamide] results in decreased expression of FASN mRNA (PMID 27188386)
- [NOG protein co-treated with entinostat co-treated with the compound co-treated with 4-(5-benzo(1,3)dioxol-5-yl-4-pyridin-2-yl-1H-imidazol-2-yl)benzamide] results in decreased expression of FAT3 mRNA (PMID 27188386)
- [NOG protein co-treated with Panobinostat co-treated with the compound co-treated with 4-(5-benzo(1,3)dioxol-5-yl-4-pyridin-2-yl-1H-imidazol-2-yl)benzamide] results in decreased expression of FAT3 mRNA (PMID 27188386)
- [NOG protein co-treated with p-Chloromercuribenzoic Acid co-treated with the compound co-treated with 4-(5-benzo(1,3)dioxol-5-yl-4-pyridin-2-yl-1H-imidazol-2-yl)benzamide] results in decreased expression of FAT3 mRNA (PMID 27188386)
- [NOG protein co-treated with Valproic Acid co-treated with the compound co-treated with 4-(5-benzo(1,3)dioxol-5-yl-4-pyridin-2-yl-1H-imidazol-2-yl)benzamide] results in increased expression of FAT3 mRNA (PMID 27188386)
- [NOG protein co-treated with Valproic Acid co-treated with the compound co-treated with 4-(5-benzo(1,3)dioxol-5-yl-4-pyridin-2-yl-1H-imidazol-2-yl)benzamide] results in increased expression of FAT4 mRNA (PMID 27188386)
- [NOG protein co-treated with Valproic Acid co-treated with the compound co-treated with 4-(5-benzo(1,3)dioxol-5-yl-4-pyridin-2-yl-1H-imidazol-2-yl)benzamide] results in decreased expression of FAXDC2 mRNA (PMID 27188386)
- [NOG protein co-treated with p-Chloromercuribenzoic Acid co-treated with the compound co-treated with 4-(5-benzo(1,3)dioxol-5-yl-4-pyridin-2-yl-1H-imidazol-2-yl)benzamide] results in decreased expression of FBF1 mRNA (PMID 27188386)
- [NOG protein co-treated with entinostat co-treated with the compound co-treated with 4-(5-benzo(1,3)dioxol-5-yl-4-pyridin-2-yl-1H-imidazol-2-yl)benzamide] results in increased expression of FBLIM1 mRNA (PMID 27188386)
- [NOG protein co-treated with mercuric bromide co-treated with the compound co-treated with 4-(5-benzo(1,3)dioxol-5-yl-4-pyridin-2-yl-1H-imidazol-2-yl)benzamide] results in increased expression of FBLIM1 mRNA (PMID 27188386)
- [NOG protein co-treated with p-Chloromercuribenzoic Acid co-treated with the compound co-treated with 4-(5-benzo(1,3)dioxol-5-yl-4-pyridin-2-yl-1H-imidazol-2-yl)benzamide] results in increased expression of FBLIM1 mRNA (PMID 27188386)
- [NOG protein co-treated with Phenylmercuric Acetate co-treated with the compound co-treated with 4-(5-benzo(1,3)dioxol-5-yl-4-pyridin-2-yl-1H-imidazol-2-yl)benzamide] results in increased expression of FBLIM1 mRNA (PMID 27188386)
- [NOG protein co-treated with entinostat co-treated with the compound co-treated with 4-(5-benzo(1,3)dioxol-5-yl-4-pyridin-2-yl-1H-imidazol-2-yl)benzamide] results in increased expression of FBLL1 mRNA (PMID 27188386)
- [NOG protein co-treated with belinostat co-treated with the compound co-treated with 4-(5-benzo(1,3)dioxol-5-yl-4-pyridin-2-yl-1H-imidazol-2-yl)benzamide] results in decreased expression of FBLN1 mRNA (PMID 27188386)
- [NOG protein co-treated with Phenylmercuric Acetate co-treated with the compound co-treated with 4-(5-benzo(1,3)dioxol-5-yl-4-pyridin-2-yl-1H-imidazol-2-yl)benzamide] results in decreased expression of FBLN1 mRNA (PMID 27188386)
- [NOG protein co-treated with trichostatin A co-treated with the compound co-treated with 4-(5-benzo(1,3)dioxol-5-yl-4-pyridin-2-yl-1H-imidazol-2-yl)benzamide] results in increased expression of FBLN1 mRNA (PMID 27188386)
- [NOG protein co-treated with Vorinostat co-treated with the compound co-treated with 4-(5-benzo(1,3)dioxol-5-yl-4-pyridin-2-yl-1H-imidazol-2-yl)benzamide] results in increased expression of FBLN1 mRNA (PMID 27188386)
- [NOG protein co-treated with entinostat co-treated with the compound co-treated with 4-(5-benzo(1,3)dioxol-5-yl-4-pyridin-2-yl-1H-imidazol-2-yl)benzamide] results in increased expression of FBLN2 mRNA (PMID 27188386)
- [NOG protein co-treated with Phenylmercuric Acetate co-treated with the compound co-treated with 4-(5-benzo(1,3)dioxol-5-yl-4-pyridin-2-yl-1H-imidazol-2-yl)benzamide] results in decreased expression of FBLN2 mRNA (PMID 27188386)
- [NOG protein co-treated with Phenylmercuric Acetate co-treated with the compound co-treated with 4-(5-benzo(1,3)dioxol-5-yl-4-pyridin-2-yl-1H-imidazol-2-yl)benzamide] results in increased expression of FBLN5 mRNA (PMID 27188386)
- [NOG protein co-treated with belinostat co-treated with the compound co-treated with 4-(5-benzo(1,3)dioxol-5-yl-4-pyridin-2-yl-1H-imidazol-2-yl)benzamide] results in decreased expression of FBLN7 mRNA (PMID 27188386)
- [NOG protein co-treated with entinostat co-treated with the compound co-treated with 4-(5-benzo(1,3)dioxol-5-yl-4-pyridin-2-yl-1H-imidazol-2-yl)benzamide] results in decreased expression of FBLN7 mRNA (PMID 27188386)
- [NOG protein co-treated with Panobinostat co-treated with the compound co-treated with 4-(5-benzo(1,3)dioxol-5-yl-4-pyridin-2-yl-1H-imidazol-2-yl)benzamide] results in decreased expression of FBLN7 mRNA (PMID 27188386)
- [NOG protein co-treated with Phenylmercuric Acetate co-treated with the compound co-treated with 4-(5-benzo(1,3)dioxol-5-yl-4-pyridin-2-yl-1H-imidazol-2-yl)benzamide] results in decreased expression of FBLN7 mRNA (PMID 27188386)
- [NOG protein co-treated with trichostatin A co-treated with the compound co-treated with 4-(5-benzo(1,3)dioxol-5-yl-4-pyridin-2-yl-1H-imidazol-2-yl)benzamide] results in decreased expression of FBLN7 mRNA (PMID 27188386)
- [NOG protein co-treated with Vorinostat co-treated with the compound co-treated with 4-(5-benzo(1,3)dioxol-5-yl-4-pyridin-2-yl-1H-imidazol-2-yl)benzamide] results in decreased expression of FBLN7 mRNA (PMID 27188386)
- [NOG protein co-treated with entinostat co-treated with the compound co-treated with 4-(5-benzo(1,3)dioxol-5-yl-4-pyridin-2-yl-1H-imidazol-2-yl)benzamide] results in decreased expression of FBN1 mRNA (PMID 27188386)
- [NOG protein co-treated with Panobinostat co-treated with the compound co-treated with 4-(5-benzo(1,3)dioxol-5-yl-4-pyridin-2-yl-1H-imidazol-2-yl)benzamide] results in decreased expression of FBN1 mRNA (PMID 27188386)
- [NOG protein co-treated with Phenylmercuric Acetate co-treated with the compound co-treated with 4-(5-benzo(1,3)dioxol-5-yl-4-pyridin-2-yl-1H-imidazol-2-yl)benzamide] results in increased expression of FBN1 mRNA (PMID 27188386)
- [NOG protein co-treated with trichostatin A co-treated with the compound co-treated with 4-(5-benzo(1,3)dioxol-5-yl-4-pyridin-2-yl-1H-imidazol-2-yl)benzamide] results in decreased expression of FBN1 mRNA (PMID 27188386)
- [NOG protein co-treated with Valproic Acid co-treated with the compound co-treated with 4-(5-benzo(1,3)dioxol-5-yl-4-pyridin-2-yl-1H-imidazol-2-yl)benzamide] results in decreased expression of FBN1 mRNA (PMID 27188386)
- [NOG protein co-treated with Vorinostat co-treated with the compound co-treated with 4-(5-benzo(1,3)dioxol-5-yl-4-pyridin-2-yl-1H-imidazol-2-yl)benzamide] results in decreased expression of FBN1 mRNA (PMID 27188386)
- [NOG protein co-treated with entinostat co-treated with the compound co-treated with 4-(5-benzo(1,3)dioxol-5-yl-4-pyridin-2-yl-1H-imidazol-2-yl)benzamide] results in decreased expression of FBN2 mRNA (PMID 27188386)
- [NOG protein co-treated with Phenylmercuric Acetate co-treated with the compound co-treated with 4-(5-benzo(1,3)dioxol-5-yl-4-pyridin-2-yl-1H-imidazol-2-yl)benzamide] results in increased expression of FBN2 mRNA (PMID 27188386)
- [NOG protein co-treated with Valproic Acid co-treated with the compound co-treated with 4-(5-benzo(1,3)dioxol-5-yl-4-pyridin-2-yl-1H-imidazol-2-yl)benzamide] results in increased expression of FBN2 mRNA (PMID 27188386)
- [NOG protein co-treated with Phenylmercuric Acetate co-treated with the compound co-treated with 4-(5-benzo(1,3)dioxol-5-yl-4-pyridin-2-yl-1H-imidazol-2-yl)benzamide] results in decreased expression of FBN3 mRNA (PMID 27188386)
- [NOG protein co-treated with Valproic Acid co-treated with the compound co-treated with 4-(5-benzo(1,3)dioxol-5-yl-4-pyridin-2-yl-1H-imidazol-2-yl)benzamide] results in decreased expression of FBN3 mRNA (PMID 27188386)
- [NOG protein co-treated with entinostat co-treated with the compound co-treated with 4-(5-benzo(1,3)dioxol-5-yl-4-pyridin-2-yl-1H-imidazol-2-yl)benzamide] results in increased expression of FBXL13 mRNA (PMID 27188386)
- [NOG protein co-treated with Panobinostat co-treated with the compound co-treated with 4-(5-benzo(1,3)dioxol-5-yl-4-pyridin-2-yl-1H-imidazol-2-yl)benzamide] results in increased expression of FBXL13 mRNA (PMID 27188386)
- [NOG protein co-treated with Phenylmercuric Acetate co-treated with the compound co-treated with 4-(5-benzo(1,3)dioxol-5-yl-4-pyridin-2-yl-1H-imidazol-2-yl)benzamide] results in decreased expression of FBXL13 mRNA (PMID 27188386)
- [NOG protein co-treated with entinostat co-treated with the compound co-treated with 4-(5-benzo(1,3)dioxol-5-yl-4-pyridin-2-yl-1H-imidazol-2-yl)benzamide] results in decreased expression of FBXL14 mRNA (PMID 27188386)
- [NOG protein co-treated with p-Chloromercuribenzoic Acid co-treated with the compound co-treated with 4-(5-benzo(1,3)dioxol-5-yl-4-pyridin-2-yl-1H-imidazol-2-yl)benzamide] results in decreased expression of FBXL14 mRNA (PMID 27188386)
- [NOG protein co-treated with Phenylmercuric Acetate co-treated with the compound co-treated with 4-(5-benzo(1,3)dioxol-5-yl-4-pyridin-2-yl-1H-imidazol-2-yl)benzamide] results in decreased expression of FBXL14 mRNA (PMID 27188386)
- [NOG protein co-treated with trichostatin A co-treated with the compound co-treated with 4-(5-benzo(1,3)dioxol-5-yl-4-pyridin-2-yl-1H-imidazol-2-yl)benzamide] results in decreased expression of FBXL14 mRNA (PMID 27188386)
- [NOG protein co-treated with Valproic Acid co-treated with the compound co-treated with 4-(5-benzo(1,3)dioxol-5-yl-4-pyridin-2-yl-1H-imidazol-2-yl)benzamide] results in decreased expression of FBXL14 mRNA (PMID 27188386)
- [NOG protein co-treated with Vorinostat co-treated with the compound co-treated with 4-(5-benzo(1,3)dioxol-5-yl-4-pyridin-2-yl-1H-imidazol-2-yl)benzamide] results in decreased expression of FBXL14 mRNA (PMID 27188386)
- [NOG protein co-treated with entinostat co-treated with the compound co-treated with 4-(5-benzo(1,3)dioxol-5-yl-4-pyridin-2-yl-1H-imidazol-2-yl)benzamide] results in increased expression of FBXL16 mRNA (PMID 27188386)
- [NOG protein co-treated with Valproic Acid co-treated with the compound co-treated with 4-(5-benzo(1,3)dioxol-5-yl-4-pyridin-2-yl-1H-imidazol-2-yl)benzamide] results in increased expression of FBXL16 mRNA (PMID 27188386)
- [NOG protein co-treated with entinostat co-treated with the compound co-treated with 4-(5-benzo(1,3)dioxol-5-yl-4-pyridin-2-yl-1H-imidazol-2-yl)benzamide] results in decreased expression of FBXL17 mRNA (PMID 27188386)
- [NOG protein co-treated with p-Chloromercuribenzoic Acid co-treated with the compound co-treated with 4-(5-benzo(1,3)dioxol-5-yl-4-pyridin-2-yl-1H-imidazol-2-yl)benzamide] results in decreased expression of FBXL17 mRNA (PMID 27188386)
- [NOG protein co-treated with Phenylmercuric Acetate co-treated with the compound co-treated with 4-(5-benzo(1,3)dioxol-5-yl-4-pyridin-2-yl-1H-imidazol-2-yl)benzamide] results in increased expression of FBXL17 mRNA (PMID 27188386)
- [NOG protein co-treated with Valproic Acid co-treated with the compound co-treated with 4-(5-benzo(1,3)dioxol-5-yl-4-pyridin-2-yl-1H-imidazol-2-yl)benzamide] results in decreased expression of FBXL17 mRNA (PMID 27188386)

Compound: dorsomorphin (MeSH C516138)
